Synthesis of eicosanoids and their actions in mast cells
Mast Cell Chemotaxis – Chemoattractants and Signaling Pathways. Ivana Halova, et al. Front Immunol. 2012;3:119. PMC3360162, F4

Synthesis of eicosanoids and their actions in mast cells. Synthesis of eicosanoids is initiated by activation of cPLA2 via Erk-dependent pathway, followed by Ca2+-dependent translocation of cPLA2 to the plasma membrane where it liberates the arachidonic acid. Free arachidonic acid can be metabolized by three independent pathways: lipoxygenase pathway, cyclooxygenase pathway and cytochrome P450 monooxygenase pathway. The 5-lipoxygenase in cooperation with FLAP mediates transition of arachidonic acid to unstable LTA4. LTA4 is subsequently converted to LTB4, LTC4, and LTD4. In the cyclooxygenase pathway, arachidonic acid is converted to intermediate PGH2 by peroxidase activity of COX enzymes. PGH2 is then metabolized by specific enzymes to final products that include PGE2 and PGD2. Cytochrome P450 metabolizes arachidonic acid to epoxyeicosatrienoic acids (EETs), hydroperoxyeicosatetraenoic acids (HPETEs), and hydroxyeicosatetraenoic acids (HETEs). The final products are transported outside the cell by specific multidrug resistance protein (MRP) ABC-type transporters and can act there as chemoattractants for mast cells, their progenitors or other cells. Eicosanoids mediate their action via different GPCRs (BLT1, BLT2, CysLT1, CysLT2, EP2, EP3, DP1, and DP2) localized on the plasma membrane of target cells. Eicosanoids in red bodies are those secreted from mast cells and acting as chemoattractants on various targets.

Automatic matches of the figure's words to Homo sapiens gene names (unchecked): LTA, MT-CO1, MT-CO2, PGD, LTB
